Reaction: acetyl-CoA + L-methionine = H(+) + CoA + N-acetyl-L-methionine
Mass and charge balanced.

The same reaction in each source database:
- BiGG: Coenzyme A + H+ + N-Acetylmethionine = Acetyl-CoA + L-Methionine
- MetaCyc: acetyl-CoA + L-methionine => N-acetyl-L-methionine + coenzyme A + H+
- Rhea: L-methionine + acetyl-CoA = N-acetyl-L-methionine + CoA + H(+)
- ModelSEED: Acetyl-CoA + L-Methionine = CoA + H+ + N-Acetylmethionine
- VMH: Acetyl-CoA + L-methionine => h + Coenzyme A + N-Acetylmethionine

Names: Amino-Acid N-Acetyltransferase; RXN0-6948.c; amino-acid N-acetyltransferase
EC numbers: 2.3.1.1 (amino-acid N-acetyltransferase)
Source identifiers: BiGG RE2030M, MetaCyc RXN0-6948, Rhea 44144, ModelSEED rxn26464, VMH RE2030M
MetaNetX MNXR188770
